Candidate Homo sapiens genes, from OCR of the figure and alias matching: INHBA, SMAD4, PRKDC, ATM, CREBBP

Caption: Mutations involved in DNA damage checkpoint were shown in red, and mutations involved with TGF-β pathway were shown in blue.
Paper: Quantification of mutant alleles in circulating tumor DNA can predict survival in lung cancer. Xue Yang, et al. Oncotarget. 2016 Apr 12;7(15):20810-20824. PMC4991494, Figure 6
Pathway figure: Quantification of mutant alleles in circulating tumor DNA can predict survival in lung cancer
